Organism: Caenorhabditis elegans

Components:
1. knl-3 (UniProt O76406)
2. knl-1 (Outer kinetochore KNL1 complex subunit knl-1, UniProt P34278)
3. kbp-2 (UniProt Q8MNT1)
4. kbp-1 (UniProt Q95QB8)
5. mis-12 (UniProt Q9N3R7)

Evidence: physical interaction evidence used in manual assertion (ECO:0000353); intact:EBI-1175966
References: PMID 17129783

Complex: Knl-1/Mis12/MIND complex
Complex Portal accession: CPX-808

Required for the stable kinetochore-microtubule attachments that are needed to sustain the centromere tensions involved in achieving proper chromosome alignment in eukaryotic cells. Kinetochore protein knl-1 is essential for the kinetochore-microtubule interactions and increases the microtubule binding affinity of the Mis12 complex to aid in chromosome segregation during meiotic and mitotic cell division. knl-3 recruits knl-1 to the Mis12 complex which in turn recruits the Ndc80 complex to microtubules.

Gene Ontology: regulation of attachment of spindle microtubules to kinetochore (GO:0051988); microtubule binding (GO:0008017); attachment of spindle microtubules to kinetochore (GO:0008608)